Automatic matches of the figure's words to Homo sapiens gene names (unchecked): GC, PIEZO2, TRPA1, TRPV1

Caption: Schematic representation of the roles of the cAMP-PKA and cGMP-PKG pathway in DRG neuron hyperexcitability after peripheral injury or injury- related stress including chronic compression of DRG (CCD) and acute dissociation of DRG (ADD). The activation of PKA-dependent cAMP-PKA pathway may be mediated, at least partly, by PAR2 activation. PKA-independent cAMP-EPAC and cGMP-cGKII pathways also contribute to the neuronal hyperexcitability following peripheral injury.
Paper: Cyclic nucleotide signaling in sensory neuron hyperexcitability and chronic pain after nerve injury. Ze-Hua Li, et al. Neurobiol Pain. 2019 Aug-Dec;6:100028. PMC6565612, Fig. 1
Pathway figure: The roles of the cAMP-PKA and cGMP-PKG pathway in DRG neuron hyperexcitability after peripheral injury or injury- related stress including chronic compression of DRG (CCD) and acute dissociation of DRG (ADD)
